One subsystem of OptFlux repository model iOD907, a genome-scale metabolic model of Kluyveromyces lactis NRRL Y-1140: 2 reactions and 3 genes.

- C00026 2-Oxoglutarate + C00004 NADH + C00064 L-Glutamine + C00080 H+ -> C00003 NAD+ + 2 C00025 L-Glutamate in the cytoplasmic. R00093 C3 (L-Glutamine+2-Oxoglutarate+NADH+H+=>2L-Glutamate+NAD+) (EC 1.4.1.14), encoded by GLT1_KLULA_KLLA0E19625g.
- C00001 H2O + C00002 ATP + C00049 L-Aspartate + C00064 L-Glutamine -> C00152 L-Asparagine + C00025 L-Glutamate + C00013 Diphosphate + C00020 AMP in the cytoplasmic. R00578 C3 (ATP+L-Aspartate+L-Glutamine+H2O=>AMP+Diphosphate+L-Asparagine+L-Glutamate) (EC 6.3.5.4), encoded by ASN1A_KLULA_KLLA0B10868g or ASN1B_KLULA_KLLA0D10285g.

Subsystem: Alanine, aspartate and glutamate metabolism and Nitrogen metabolism